# lysophosphatidic acid phosphatase type 6
KEGG ortholog K14395
Symbol: ACP6
EC: 3.1.3.2

Reactions catalysed:
  1-Acyl-sn-glycerol 3-phosphate + H2O <=> 1-Acylglycerol + Orthophosphate (R11527)

Functional classification:
  KEGG Orthology (KO) > Not Included in Pathway or Brite > Unclassified: metabolism > Enzymes with EC numbers
  Enzymes > 3. Hydrolases > 3.1  Acting on ester bonds > 3.1.3  Phosphoric-monoester hydrolases > 3.1.3.2  acid phosphatase

Genes in model organisms:
  Homo sapiens (human): 101060704, ACP6
  Mus musculus (house mouse): Acp6
  Rattus norvegicus (rat): Acp6
  Danio rerio (zebrafish): acp6

Cross-references:
  GO: 0003993

References:
  Takayama I et al. Novel human and mouse genes encoding an acid phosphatase family member and its downregulation in W/W(V) mouse jejunum. Gut 50:790-6 (2002) doi:10.1136/gut.50.6.790
